Brucella abortus O antigen (A form) (cpd46154) in ModelSEED biochemistry

formula C124H199N8O49P2R, charge -2; SMILES *O[C@@H]1[C@@H](O[C@@H]2[C@@H](O[C@@H]3[C@@H](O[C@@H]4[C@@H](O[C@@H]5[C@@H](O[C@@H]6[C@@H](O[C@@H]7[C@@H](O[C@@H]8[C@H](O)[C@@H](O[C@@H]9[C@H](O)[C@@H](O[C@H]%10[C@H](O)[C@@H](C)O[C@@H](OP(=O)([O-])OP(=O)([O-])OC/C=C(/C)CC/C=C(/C)CC/C=C(/C)CC/C=C(/C)CC/C=C(/C)CC/C=C(/C)CC/C=C(/C)CC/C=C(/C)CC/C=C(\C)CC/C=C(\C)CCC=C(C)C)[C@@H]%10NC(C)=O)O[C@H](CO)[C@H]9O)O[C@H](CO)[C@H]8O)O[C@H](C)[C@@H](NC=O)[C@@H]7O)O[C@H](C)[C@@H](NC=O)[C@@H]6O)O[C@H](C)[C@@H](NC=O)[C@@H]5O)O[C@H](C)[C@@H](NC=O)[C@@H]4O)O[C@H](C)[C@@H](NC=O)[C@@H]3O)O[C@H](C)[C@@H](NC=O)[C@@H]2O)O[C@H](C)[C@@H](NC=O)[C@@H]1O

MetaCyc CPD2B4Q-3

Formed in:
- GDP-N-formyl-alpha-D-perosamine + alpha-D-Rha4NFo-(1->2)-alpha-D-Rha4NFo-(1->3)-alpha-D-Man-(1->3)-alpha-D-Man-(1->3)-beta-D-QuiNAc-PP-Und <=> GDP + H+ + Brucella abortus O antigen (A form) (rxn59204)
- H2O [inside] + ATP [inside] + Brucella abortus O antigen (A form) [inside] => ADP [inside] + Phosphate [inside] + H+ [inside] + Brucella abortus O antigen (A form) [outside] (rxn59297)
Consumed in:
- Brucella abortus O antigen (A form) + lipid A-core oligosaccharide (Brucella) <=> H+ + Bactoprenyl diphosphate + lipopolysaccharide (Brucella abortus) (rxn58907)